Ortholog: activator of Hsp90 ATPase protein 1
KEGG ortholog K26216
Symbol: AHSA1, AHA1

[Functional classification]
- KEGG Orthology (KO) > Brite Hierarchies > Protein families: genetic information processing > Chaperones and folding catalysts
- Chaperones and folding catalysts > Other chaperones and cochaperones > Others

[Genes in model organisms]
- Homo sapiens (human): AHSA1
- Mus musculus (house mouse): Ahsa1
- Drosophila melanogaster (fruit fly): CG1416
- Caenorhabditis elegans (nematode): ahsa-1
- Saccharomyces cerevisiae (budding yeast): AHA1
- Arabidopsis thaliana (thale cress): AT3G12050
- Rattus norvegicus (rat): Ahsa1
- Danio rerio (zebrafish): ahsa1b
- Schizosaccharomyces pombe (fission yeast): aha1
- Oryza sativa japonica (Japanese rice): 4345780

[Cross-references]
- GO: 0001671 0051087 0051879
- TC: 8.A.163.1

[References]
- Panaretou B et al. Activation of the ATPase activity of hsp90 by the stress-regulated cochaperone aha1. Mol Cell 10:1307-18 (2002) doi:10.1016/s1097-2765(02)00785-2
- Lotz GP et al. Aha1 binds to the middle domain of Hsp90, contributes to client protein activation, and stimulates the ATPase activity of the molecular chaperone. J Biol Chem 278:17228-35 (2003) doi:10.1074/jbc.M212761200
